MNXR137182: Delta(3,5)-Delta(2,4)-dienoyl-CoA isomerase

Reaction: trans-3-C14-CoA = trans-2-C14-CoA
Not balanced or not checked.
Compounds:
- trans-3-C14-CoA (MNXM13089; seedM:cpd16844)
- trans-2-C14-CoA (MNXM5955; seedM:cpd16832)

The same reaction in each source database:
- ModelSEED rxn12887 (Delta(3,5)-Delta(2,4)-dienoyl-CoA isomerase; DCI1_3): trans-3-C14-CoA = trans-2-C14-CoA
